Reaction: S-Adenosyl-L-methionine + (R)-Reticuline <-> S-Adenosyl-L-homocysteine + Laudanine (SABIO-RK)

Papaver somniferum: Methyltransferases (EC 2.1.1), 7OMT (Q6WUC2). Source: (R,S)-Reticuline 7-O-methyltransferase and (R,S)-norcoclaurine 6-O-methyltransferase of Papaver somniferum - cDNA cloning and characterization of methyl transfer enzymes of alkaloid biosynthesis in opium poppy (PMID 14675446).
  - S-Adenosyl-L-methionine + (R)-Reticuline => Laudanine + S-Adenosyl-L-homocysteine; recombinant; pH 8, 35 °C; Vmax 4e-12 mol/s, Km((R)-Reticuline) 1.7e-05 M, kcat/Km((R)-Reticuline) 4200 M^-1 s^-1, concentration(S-Adenosyl-L-methionine) 0 to 0.0004 M, kcat 0.07 s^-1, concentration((R)-Reticuline) 0 to 0.0004 M, Km(S-Adenosyl-L-methionine) 0.00031 M